Organism: Homo sapiens
Modification: ubiquitination

Substrates and sites (the sources may list a subunit or partner of the modifying enzyme):
1. CBX4: Lys178 [SIGNOR; PMID 32111827]; Lys280 [SIGNOR; PMID 32111827]
2. POU5F1: Lys284 [SIGNOR; PMID 29511337]

Enzyme: STUB1
Protein name: E3 ubiquitin-protein ligase CHIP